Reaction: sn-Glycerol 3-phosphate + Stearoyl-CoA <-> Coenzyme A + 1-Stearoylglycerol 3-phosphate (SABIO-RK)

Rattus norvegicus: glycerol-3-phosphate O-acyltransferase (EC 2.3.1.15), Gpam (P97564). Source: Purification and characterization of glycerophosphate acyltransferase from rat liver mitochondria (PMID 7961630).
  Stearoyl-CoA + sn-Glycerol 3-phosphate => Coenzyme A + 1-Stearoylglycerol 3-phosphate; tissue liver; rate law Michaelis-Menten; pH 7.5, 37 °C; concentration(sn-Glycerol 3-phosphate) 0.002 M, Km(Stearoyl-CoA) 6.4e-06 M, Vmax 1.383e-06 mol s^-1 g^-1, concentration(Stearoyl-CoA) 2e-06 to 5e-05 M
  Stearoyl-CoA + sn-Glycerol 3-phosphate => Coenzyme A + 1-Stearoylglycerol 3-phosphate; tissue liver; rate law Michaelis-Menten; pH 7.5, 37 °C; Vmax 6.333e-07 mol s^-1 g^-1, concentration(Stearoyl-CoA) 2e-06 to 5e-05 M, concentration(sn-Glycerol 3-phosphate) 0.002 M, Km(Stearoyl-CoA) 1.25e-05 M
  sn-Glycerol 3-phosphate + Stearoyl-CoA => Coenzyme A + 1-Stearoylglycerol 3-phosphate; tissue liver; rate law Michaelis-Menten; pH 7.5, 37 °C; concentration(Stearoyl-CoA) 2e-06 to 5e-05 M, Km(Stearoyl-CoA) 1.14e-05 M, Vmax 7.833e-07 mol s^-1 g^-1, concentration(sn-Glycerol 3-phosphate) 0.002 M